Regulon: glmS regulon
Organism: Geobacillus kaustophilus HTA426
Source: RegPrecise 3
Regulator type: RNA regulatory element
Size: 1 genes in 1 operons
Method: comparative genomics reconstruction; positions are relative to the first gene's start codon
Biological process: Amino sugar metabolism
Effector: Glucosamine-6-phosphate
Regulator family: RF00234
Regulog: glmS - Bacillales

Regulated operons:
- glmS. Element: ACGAGACAAAAGCGC... at -296 (score 134.9). Genes: glmS (GK0155): Glucosamine--fructose-6-phosphate aminotransferase [isomerizing] (EC 2.6.1.16).
